Intracellular S100B on cell proliferation, differentiation, survival and motility
S100B protein in tissue development, repair and regeneration. Guglielmo Sorci, et al. World J Biol Chem. 2013 Feb 26;4(1):1-12. PMC3622753, F1

Effects of intracellular S100B on cell proliferation, differentiation, survival and motility. A: Schematics of S100B-p53 interactions in melanoma cells. p53 induces S100B that in turn blunts p53 inhibitory effects on proliferation and stimulatory effects on apoptosis. However, S100B interaction with the ubiquitin E3 ligases, HMD2 and HMD4, may inhibit HMD2/HMD4-dependent reduction of p53 levels; B: Expression of S100B in PC12 neuronal cells results in stimulation of proliferation and inhibition of NGF-induced differentiation and oxidative stress-induced apoptosis via activation of the PI3K/Akt pathway; C: Intracellular S100B protects myoblasts against oxidative stress-induced apoptosis and inhibits differentiation via activation of the IκB kinase β/ nuclear factor κB (NF-κB) pathway. Also, early after the transfer of myoblasts from growth medium to differentiation medium S100B becomes downregulated by the decrease in serum mitogens and activation of the promyogenic p38 MAPK, that likely stimulates S100B proteasomal degradation. However, S100B becomes re-expressed in differentiated myoblasts under the action of myogenin; D: S100B is induced in chondroblasts by the SOX trio and inhibits differentiation; E: S100B, induced in astrocytic progenitors by an unidentified mechanism (X), interacts with and activates a Src/PI3K pathway that stimulates RhoA/ROCK thereby promoting stress fiber formation and cell migration and Akt thereby inhibiting GSK3β resulting in stimulation of proliferation and inhibition of differentiation. Interaction of S100B with IQGAP1 results in activation of Rac1 responsible for lamellipodia formation during migration. The S100B/IQGAP1/Rac1 interaction may also results in an enhancement of cell-cell adhesion as observed in neurospheres (see text). EGF represses S100B expression during early phases of astrocyte differentiation, which appears to be permissive for astrocytic terminal differentiation. Whether such a mechanism also is operating in cerebellar granule cell progenitors remains to be determined; F: S100B, induced in breast cancer cells by HOXC6 and HOXC11, contributes to tumor invasiveness; G: S100B is induced in post-infarction cardiomyocytes by the norepinephrine/α1A-adrenergic receptor/PKC axis and inhibits hypertrophic response via inhibition of PKC

Text mining of the figure suggests these Homo sapiens genes: S100B, CCND1, CDK4, EGF, SRC, TRIO, PDK1, PDK2, RHOA, CDC42
